Heme O biosynthesis in Synechococcus sp. (strain RCC307)

Class: Porphyrin-containing compound metabolism

Sub-pathway: heme O from protoheme
Step 1 of 1: Protoheme IX farnesyltransferase, gene ctaB (SynRCC307_0674), UniProt A5GRR8, EC 2.5.1.141
  heme b + (2E,6E)-farnesyl diphosphate + H2O = Fe(II)-heme o + diphosphate [RHEA:28070]
  Location: Cell inner membrane; Multi-pass membrane protein
  Function: Converts heme B (protoheme IX) to heme O by substitution of the vinyl group on carbon 2 of heme B porphyrin ring with a hydroxyethyl farnesyl side group.
  Evidence for the pathway: by sequence model
